Relations of Homo sapiens MIR148B in Comparative Toxicogenomics Database, through Pathway Commons

MIR148B is affected by 9-cis-retinoic acid [PMID 34303791]; Arsenic Trioxide [PMID 22072212]; arsenite(3-) [PMID 22728250]; asbestos [PMID 21563230]; formaldehyde [PMID 21147603]; hydrogen peroxide [PMID 26339600]; isoprene [PMID 31765140]; poly(I:C) [PMID 34303791]; progesterone [PMID 30328349]; rifampicin [PMID 24552687].